One subsystem of iCstr1197FB23 (BioModels MODEL2304270003), a genome-scale metabolic model of Corynebacterium striatum: 4 reactions and 4 genes.

reaction | equation | compartment | EC | gene rule | PMID
3-oxoadipyl-CoA thiolase | CoA + 3-Oxoadipyl-CoA => Acetyl-CoA + Succinyl-CoA | default | 2.3.1.16, 2.3.1.174 | I6J27_03700 | -
Acetyl-CoA C-acetyltransferase | 2 Acetyl-CoA <=> Acetoacetyl-CoA + CoA | default | 2.3.1.9 | I6J27_13075 or I6J27_03700 | -
3-hydroxyacyl-CoA dehydratase (3-hydroxybutanoyl-CoA) | (S)-3-Hydroxybutanoyl-CoA <=> Crotonoyl-CoA + H2O | default | 4.2.1.150, 4.2.1.17, 4.2.1.55 | I6J27_03695 or I6J27_03705 | -
4-hydroxy-2-oxopentanoate aldolase | 4-Hydroxy-2-oxopentanoate => Acetaldehyde + Pyruvate | default | 4.1.2.n4, 4.1.3.39 | - | -

Genes: I6J27_03700, I6J27_13075, I6J27_03695, I6J27_03705

Subsystem: Benzoate degradation